Reaction: Reduced glutathione + Phosphonomycin <-> 2-Hydroxy-3-(S-glutathionyl)propylphosphonate (SABIO-RK)

Serratia marcescens: glutathione transferase (EC 2.5.1.18).
  Reduced glutathione + Phosphonomycin => 2-Hydroxy-3-(S-glutathionyl)propylphosphonate; recombinant; pH 8, 25 °C; concentration(Reduced glutathione) 0.01 M, Activation constant(K+) 0.0062 ± 0.0016 M, kcat 600 s^-1, concentration(Mn2+) 5e-05 M, concentration(Phosphonomycin) 0.01 M, concentration(unknown compound) 5e-08 M
  Phosphonomycin + Reduced glutathione => 2-Hydroxy-3-(S-glutathionyl)propylphosphonate; recombinant; pH 8, 25 °C; kcat 420 s^-1, concentration(unknown compound) 5e-08 M, Activation constant(Tl+) 0.0024 ± 0.0004 M, concentration(Reduced glutathione) 0.01 M, concentration(Phosphonomycin) 0.01 M, concentration(Mn2+) 5e-05 M
  Reduced glutathione + Phosphonomycin => 2-Hydroxy-3-(S-glutathionyl)propylphosphonate; recombinant; pH 8, 25 °C; concentration(unknown compound) 5e-08 M, concentration(Phosphonomycin) 0.01 M, kcat 60 s^-1, Activation constant(Na+) 0.074 ± 0.029 M, concentration(Mn2+) 5e-05 M, concentration(Reduced glutathione) 0.01 M
  Reduced glutathione + Phosphonomycin => 2-Hydroxy-3-(S-glutathionyl)propylphosphonate; recombinant; pH 8, 25 °C; concentration(Reduced glutathione) 0.01 M, kcat 50 s^-1, concentration(unknown compound) 5e-08 M, Activation constant(Li+) 0.063 ± 0.026 M, concentration(Mn2+) 5e-05 M, concentration(Phosphonomycin) 0.01 M
  Phosphonomycin + Reduced glutathione => 2-Hydroxy-3-(S-glutathionyl)propylphosphonate; recombinant; pH 8, 25 °C; Activation constant(Cs+) 0.086 ± 0.027 M, concentration(Mn2+) 5e-05 M, concentration(Phosphonomycin) 0.01 M, kcat 50 s^-1, concentration(Reduced glutathione) 0.01 M, concentration(unknown compound) 5e-08 M
  Phosphonomycin + Reduced glutathione => 2-Hydroxy-3-(S-glutathionyl)propylphosphonate; recombinant; pH 8, 25 °C; kcat 440 s^-1, concentration(Phosphonomycin) 0.01 M, concentration(unknown compound) 5e-08 M, concentration(Reduced glutathione) 0.01 M, concentration(Mn2+) 5e-05 M, Activation constant(Rb+) 0.0104 ± 0.0038 M
  Phosphonomycin + Reduced glutathione => 2-Hydroxy-3-(S-glutathionyl)propylphosphonate; recombinant; pH 8, 25 °C; Activation constant(NH4+) 0.0119 ± 0.0042 M, concentration(Phosphonomycin) 0.01 M, concentration(Reduced glutathione) 0.01 M, concentration(unknown compound) 5e-08 M, kcat 415 s^-1, concentration(Mn2+) 5e-05 M
  Reduced glutathione + Phosphonomycin => 2-Hydroxy-3-(S-glutathionyl)propylphosphonate; recombinant; pH 8, 25 °C; concentration(Reduced glutathione) 0.01 M, kcat 610 ± 67 s^-1, concentration(unknown compound) 5e-08 M, concentration(K+) 0.1 M, concentration(Mn2+) 0 to 0.001 M, Activation constant(Mn2+) 8e-08 ± 3e-08 M, concentration(Phosphonomycin) 0.01 M
  Phosphonomycin + Reduced glutathione => 2-Hydroxy-3-(S-glutathionyl)propylphosphonate; recombinant; pH 8, 25 °C; concentration(Mn2+) 0 to 0.001 M, concentration(unknown compound) 5e-08 M, Activation constant(Mn2+) 5e-08 ± 5e-09 M, concentration(Phosphonomycin) 0.01 M, kcat 6.1 ± 0.2 s^-1, concentration(Reduced glutathione) 0.01 M
  Phosphonomycin + Reduced glutathione => 2-Hydroxy-3-(S-glutathionyl)propylphosphonate; rate law Michaelis-Menten; recombinant; pH 8, 25 °C; concentration(K+) 0.1 M, concentration(Mn2+) 5e-05 M, concentration(unknown compound) 1e-09 M, kcat/Km(Phosphonomycin) 1.4e+07 ± 1e+06 M^-1 s^-1, Km(Phosphonomycin) 4.8e-05 ± 3e-06 M, kcat 658 ± 14 s^-1, concentration(Reduced glutathione) 0.01 M
  Reduced glutathione + Phosphonomycin => 2-Hydroxy-3-(S-glutathionyl)propylphosphonate; rate law Michaelis-Menten; recombinant; pH 8, 25 °C; Km(Phosphonomycin) 6.3e-05 ± 1e-05 M, concentration(Reduced glutathione) 0.01 M, concentration(unknown compound) 1e-09 M, concentration(Mn2+) 5e-05 M, kcat/Km(Phosphonomycin) 8.6e+05 ± 1.8e+05 M^-1 s^-1, kcat 5 ± 0.3 s^-1
  Phosphonomycin + Reduced glutathione => 2-Hydroxy-3-(S-glutathionyl)propylphosphonate; rate law Michaelis-Menten; recombinant; pH 8, 25 °C; concentration(unknown compound) 1e-09 M, concentration(Phosphonomycin) 0.0005 M, concentration(K+) 0.1 M, kcat 1070 ± 30 s^-1, concentration(Mn2+) 5e-05 M, kcat/Km(Reduced glutathione) 9.8e+04 ± 7600 M^-1 s^-1
  Phosphonomycin + Reduced glutathione => 2-Hydroxy-3-(S-glutathionyl)propylphosphonate; recombinant; pH 8, 25 °C; Activation constant(Mn2+) 8e-08 ± 3e-08 M, concentration(unknown compound) 5e-08 M, concentration(Phosphonomycin) 0.01 M, concentration(Reduced glutathione) 0.01 M, concentration(K+) 0.1 M
Serratia marcescens: glutathione transferase (EC 2.5.1.18), fosA (Q56415). Source: Elucidation of a monovalent cation dependence and characterization of the divalent cation binding site of the fosfomycin resistance protein (FosA) (PMID 10360943).
  Phosphonomycin + Reduced glutathione => 2-Hydroxy-3-(S-glutathionyl)propylphosphonate; activated by Mn2+
  values for wildtype, pH 8.0, 25.0 °C: Km(Phosphonomycin) 4.8e-05 M, Km(Phosphonomycin) 6.3e-05 M, kcat(Phosphonomycin) 658 s^-1, kcat(Phosphonomycin) 5 s^-1, kcat(Reduced glutathione) 1070 s^-1, kcat/Km(Phosphonomycin) 1.4e+07 M^-1 s^-1, kcat/Km(Phosphonomycin) 8.6e+05 M^-1 s^-1, kcat/Km(Reduced glutathione) 9.8e+04 M^-1 s^-1, kcat/Km(Reduced glutathione) 1880 M^-1 s^-1
  values for mutant H7Q, pH 8.0, 25.0 °C: Km(Phosphonomycin) 0.0042 M, kcat(Phosphonomycin) 417 s^-1, kcat/Km(Phosphonomycin) 1.4e+05 M^-1 s^-1
  values for mutant H7A, pH 8.0, 25.0 °C: Km(Phosphonomycin) 0.0052 M, kcat(Phosphonomycin) 67 s^-1, kcat/Km(Phosphonomycin) 1.3e+04 M^-1 s^-1
  values for mutant H67Q, pH 8.0, 25.0 °C: Km(Phosphonomycin) 0.0047 M, kcat(Phosphonomycin) 720 s^-1, kcat/Km(Phosphonomycin) 1.5e+05 M^-1 s^-1
  values for mutant H67A, pH 8.0, 25.0 °C: Km(Phosphonomycin) 0.0038 M, kcat(Phosphonomycin) 1.7 s^-1, kcat/Km(Phosphonomycin) 4600 M^-1 s^-1
  values for mutant E113Q, pH 8.0, 25.0 °C: Km(Phosphonomycin) 0.00052 M, Km(Phosphonomycin) 0.0007 M, kcat(Phosphonomycin) 265 s^-1, kcat(Phosphonomycin) 280 s^-1, kcat/Km(Phosphonomycin) 5.1e+05 M^-1 s^-1, kcat/Km(Phosphonomycin) 4e+05 M^-1 s^-1
  values for mutant E113A, pH 8.0, 25.0 °C: Km(Phosphonomycin) 0.009 M, Km(Phosphonomycin) 0.012 M, kcat(Phosphonomycin) 150 s^-1, kcat(Phosphonomycin) 15 s^-1, kcat/Km(Phosphonomycin) 1.7e+04 M^-1 s^-1, kcat/Km(Phosphonomycin) 1300 M^-1 s^-1